Type: protein
Organism: Homo sapiens

Curated causal relations that act on it:
- RAB1A (Ras-related protein Rab-1A) up-regulates the activity of [this protein] by binding.
  Evidence (PMID 10903204; in vitro): Here, the tethering factor p115 was shown to be a Rab1 effector that binds directly to activated Rab1.
- CSNK2B (Casein kinase II subunit beta) up-regulates the activity of [this protein] by phosphorylation at Ser942 (EEEDELEsGDQEDED).
  Evidence (PMID 10931861; in vitro): Phosphorylation is mediated by casein kinase II (CKII) or a CKII-like kinase.   Serine 941 in the Acidic Domain of p115 Is Essential for Reassembly of Golgi Cisternae

Regulated entity: USO1
Identifier: O60763
Protein name: General vesicular transport factor p115